General features of inhibition in the inner retina
General features of inhibition in the inner retina. Katrin Franke, et al. J Physiol. 2017 Aug 15;595(16):5507-5515. PMC5556161, F1

A, in the retina, photoreceptors (PRs, purple) transduce the visual input into an electrical signal and feed into bipolar cells (BCs, green) that provide input to the retina's output neurons, the retinal ganglion cells (RGCs, blue). This vertical excitatory pathway is extensively modulated by inhibitory amacrine cells (ACs) in the inner retina. Here, wide‐field ACs (red) mainly transfer information laterally within individual synaptic layers, while small‐field ACs (orange) predominantly mediate vertical signalling across synaptic layers. Arrows indicate main signal flow. HC, horizontal cells (yellow). B, ACs form a complex and dense synaptic network in the inner plexiform layer. In mammals, wide‐field ACs use GABA as neurotransmitter (light blue vesicles), while small‐field ACs use glycine (purple vesicles). Bipolar cells use glutamate (green vesicles). C, ACs provide inhibitory inputs to BC axon terminals (presynaptic inhibitory inputs), RGC dendrites (postsynaptic inhibitory inputs) and other ACs (serial inhibitory inputs).
